Phospholipid metabolism in Shewanella sp. (strain MR-4)

Class: Lipid metabolism

Member: Phosphate acyltransferase, gene plsX (Shewmr4_2399), UniProt Q0HHJ7, EC 2.3.1.274
  a fatty acyl-[ACP] + phosphate = an acyl phosphate + holo-[ACP] [RHEA:42292]
  Location: Cytoplasm
  Function: Catalyzes the reversible formation of acyl-phosphate (acyl-PO(4)) from acyl-[acyl-carrier-protein] (acyl-ACP). This enzyme utilizes acyl-ACP as fatty acyl donor, but not acyl-CoA.
  Evidence for the pathway: by sequence model
Member: Glycerol-3-phosphate acyltransferase, gene plsY (Shewmr4_2903), UniProt Q0HG43, EC 2.3.1.275
  an acyl phosphate + sn-glycerol 3-phosphate = a 1-acyl-sn-glycero-3-phosphate + phosphate [RHEA:34075]
  Location: Cell inner membrane; Multi-pass membrane protein
  Function: Catalyzes the transfer of an acyl group from acyl-phosphate (acyl-PO(4)) to glycerol-3-phosphate (G3P) to form lysophosphatidic acid (LPA). This enzyme utilizes acyl-phosphate as fatty acyl donor, but not acyl-CoA or acyl-ACP.
  Evidence for the pathway: by sequence model
